Organism: Chlamydia felis (strain Fe/C-56) (Chlamydophila felis)

Member: tRNA (guanine-N(7)-)-methyltransferase, gene trmB (CF0239), UniProt Q255M7, EC 2.1.1.33
  guanosine(46) in tRNA + S-adenosyl-L-methionine = N(7)-methylguanosine(46) in tRNA + S-adenosyl-L-homocysteine [RHEA:42708]
  Function: Catalyzes the formation of N(7)-methylguanine at position 46 (m7G46) in tRNA.
  Evidence for the pathway: by sequence model

Pathway: N(7)-methylguanine-tRNA biosynthesis (trna modification) in Chlamydia felis (strain Fe/C-56) (Chlamydophila felis).
